Type: protein
Organism: Homo sapiens

Targets:
1. [this protein] up-regulates LRP5 by binding. PMID 15578921
2. [this protein] up-regulates LRP6 by binding. PMID 15578921

Regulator: WNT2
Identifier: P09544
Protein name: Protein Wnt-2